Schematic view of the relevant subcellular localization of the proteins involved in Autosomal Dominant Polycystic Kidney Disease (ADPKD), Autosomal Recessive Polycystic Kidney Disease (ARPKD), and Autosomal Dominant Polycystic Liver Disease (ADPLD)
Polycystin-1: a master regulator of intersecting cystic pathways. Sorin V. Fedeles, et al. Trends Mol Med. ;20(5):251-260. PMC4008641, F1

Schematic view of the relevant subcellular localization of the proteins involved in Autosomal Dominant Polycystic Kidney Disease (ADPKD), Autosomal Recessive Polycystic Kidney Disease (ARPKD), and Autosomal Dominant Polycystic Liver Disease (ADPLD). The two ADPLD proteins glucosidase IIβ (GIIβ) and Sec63p are localized in the ER and are involved in protein translocation (Sec63p) and folding (GIIβ). The proteins associated with ADPKD, polycystin-1 (PC-1, encoded by PKD1) and polycystin-2 (PC-2, encoded by PKD2), in addition to the ARPKD protein fibrocystin/polyductin, (FPC, encoded by PKHD1) are all ciliary transmembrane proteins which need to go through the co-translational translocation pathway (see ) in the endoplasmic reticulum (ER), which Sec63p and GIIβ are integral members of, in order to be properly folded and trafficked to Golgi and onto their final physiological destination, the primary cilia.

Possible Homo sapiens genes, matched automatically to the figure's text: PCSK1, PKHD1, PKD2
